5-Dehydro-6-demethoxy-6-hydroxyfumagillol
KEGG compound C22631

Properties:
- Formula: C15H22O4
- Exact mass: 266.1518
- Mol weight: 266.33

Reactions:
- 5-Dehydro-6-demethoxyfumagillol + 2-Oxoglutarate + Oxygen <=> 5-Dehydro-6-demethoxy-6-hydroxyfumagillol + Succinate + CO2 (R13122, EC 1.14.11.82)
- S-Adenosyl-L-methionine + 5-Dehydro-6-demethoxy-6-hydroxyfumagillol <=> S-Adenosyl-L-homocysteine + 5-Dehydrofumagillol (R13123, EC 2.1.1.387)

Pathways:
- Biosynthesis of various antibiotics (map00998)
- Metabolic pathways (map01100)
- Biosynthesis of secondary metabolites (map01110)

Modules:
- Fumagillin biosynthesis, farnesyl-PP => fumagillin (M00969)

Cross-references:
- PubChem: 497619990
